Automatic matches of the figure's words to Homo sapiens gene names (unchecked): PRPS1, SHMT1, SHMT2, PPAT, MTHFD1, MTHFD2L, GART, MTHFD1L, AIR, DHFR, TYMS, PAICS, ADSL, PCNA, ATIC, MTHFS

Caption: Compartmentalization of the one-carbon metabolism pathway. A, Cytosolic, nuclear, and mitochondrial membrane-bound compartments are depicted. In addition, the membraneless protein assembly, the purinosome, is depicted associated with mitochondria via the microtubule network. Dotted lines represent metabolite relocation; solid arrows represent individual enzymatic reactions. Small orange circle on individual enzymes represents posttranslational modification with small ubiquitin like modifier (SUMO). B, IMP synthesis is a multistep process starting from the formation of 5-phospho-α-D-ribosyl 1-pyrophosphate (PRPP) from ribose-5-phosphate. The first committed step in purine synthesis is the reaction of PRPP, glutamine and water to 5′-phosphoribosylamine (PRA), glutamate, and pyrophosphate—catalyzed by PPAT. Further reactions are catalyzed by trifunctional GART (steps 2, 3, 5), FGAMS (step 4), bifunctional PAICS (steps 6 and 7), ADSL (step 8), and bifunctional ATIC (steps 9 and 10). Two of the reactions require 10-formyl THF: the formation of 5′-phosphoribosyl-N-formylglycinamide (FGAR) from glycineamide ribonucleotide (GAR) by GART and the formation of phosphoribosyl formamidocarboxamide (FAICAR) from 5-aminoimidazole-4-carboxamide ribonucleotide (AICAR) by ATIC. Reaction intermediates further include: 5-phosphoribosylamine (5-PRA), phosphoribosylformylglycinamidine (FGAM), 5-amino-1-(5-phospho-β-D-ribosyl)imidazole (AIR), 5-amino-1-(5-phospho-D-ribosyl)imidazole-4-carboxylate (CAIR), 5-amino-4-imidazole-N-succinocarboxamide ribonucleotide (SAICAR). For brevity, the utilization of further reaction substrates such as ATP or H2O is not depicted. ADSL, adenylosuccinate lyase; ATIC, 5-aminoimidazole-4-carboxamide ribonucleotide formyltransferase/IMP cyclohydrolase; FGAMS, phosphoribosylformylglycinamidine synthase; GART, trifunctional purine biosynthetic protein adenosine-3; mTHF, 5,10-methylene THF; PAICS, phosphoribosylaminoimidazole carboxylase; PPAT, amidophosphoribosyltransferase.
Paper: Regulatory mechanisms of one-carbon metabolism enzymes. Boryana Petrova, et al. J Biol Chem. 2023 Dec;299(12):105457. PMC10758965, F5
Pathway figure: Regulatory mechanisms of one-carbon metabolism enzymes
